EC 2.1.1.141: jasmonate O-methyltransferase (BRENDA)
Reaction: S-adenosyl-L-methionine + jasmonate = S-adenosyl-L-homocysteine + methyl jasmonate
Class: Transferases > Transferring one-carbon groups > Methyltransferases
Synonyms: AtJMT, CaJMT, carboxyl methyltransferase, JA carboxyl methyltransferase, JA methyltransferase, JAMT, jasmonic acid carboxyl methyltransferase, jasmonic acid methyltransferase, JMT, JMT protein, JMT1, S-adenosyl-L-methionine:jasmonic acid carboxyl methyltransferase, SABATH3
KEGG pathways: Biosynthesis of secondary metabolites; alpha-Linolenic acid metabolism

Protein:
- Capsicum annuum, Fragaria vesca, Solanum lycopersicum, Cymbidium faberi, Picea abies, Perilla frutescens [Song 2005, Barkman 2006, Preuss 2014, Scalschi 2013, Xu 2019, Chaiprasongsuk 2018, Bai 2019]
- L. perkinensis; Brassica rapa subsp. oleifera [Seo 2001b]
- cultivar Elsanta; Fragaria x ananassa [Preuss 2014]
- ecotype Columbia; Arabidopsis thaliana [Jung 2003]
- gene JMT; Arabidopsis thaliana [Sohn 2011, Kim 2012]
- susp. vaseyana; Artemisia tridentata [Afitlhile 2004]
- JMT (Q9AR07); Arabidopsis thaliana [Seo 2001a, Nam 2016, Cho 2012]
- JMT (Q9AR07) (ecotype Columbia); Arabidopsis thaliana [Jung 2007]
- JMT (Q9SBK6) (gene NTR1); Brassica rapa subsp. oleifera [Xue 2007]
- JMT1 (B9H4E1) (black cottonwood); Populus trichocarpa [Zhao 2013]
- Os05g0102000 (Q9FW31); Oryza sativa [Qi 2015]

Natural substrates and products:
- S-adenosyl-L-methionine + jasmonate -> S-adenosyl-L-homocysteine + methyl jasmonate; Brassica rapa subsp. oleifera, Arabidopsis thaliana, Oryza sativa, Fragaria x ananassa, Fragaria vesca, Solanum lycopersicum, Populus trichocarpa, Picea abies [Xue 2007, Nam 2016, Qi 2015, Cho 2012, Preuss 2014, Scalschi 2013, Zhao 2013, Chaiprasongsuk 2018]
- S-adenosyl-L-methionine + jasmonate -> S-adenosyl-L-homocysteine + methyl jasmonate (expression of the gene is induced both locally and systematically by wounding or methyl jasmonate treatement. The jasmonic acid carboxyl methyltransferase is a key enzyme for jasmonate-regulated plant responses. Activation of JMT expression leads to production of methyl jasmonate that could act as an intracellular regulator, a diffusible intercellular transducer, and an airborne signal mediating intra- and interplant communications); Arabidopsis thaliana [Seo 2001a]
- S-adenosyl-L-methionine + jasmonate -> S-adenosyl-L-homocysteine + methyl jasmonate (methyl jasmonate modulates diverse developmental processes and defense responses in plants, acting as an important cellular regulator); Arabidopsis thaliana [Jung 2003]
- S-adenosyl-L-methionine + jasmonate -> S-adenosyl-L-homocysteine + methyl jasmonate (methyljasmonate formation is a key control point for jasmonate-responsive gene expression in plants, overview); Arabidopsis thaliana [Jung 2007]

Substrates and products:
- no activity with salicylic acid, indole-3-acetic acid, and gibberellic acid; Populus trichocarpa [Zhao 2013]
- the enzyme activity with benzoate and salicylate as substrates is less than 1.5% of that with jasmonate; Fragaria x ananassa, Fragaria vesca [Preuss 2014]
- the enzyme does not convert 12-oxo-phytodienoic acid, a precursor of jasmonic acid, salicylic acid, benzoic acid, linolenic acid or cinnamic acid into their corresponding methyl esters; Arabidopsis thaliana [Seo 2001a]
- the isozymes are specific for jasmonate, no or poor activities with indole-3-acetic acid, gibberellic acid 3, or salicylic acid; Picea abies [Chaiprasongsuk 2018]
- S-adenosyl-L-methionine + 9,10-dihydrojasmonic acid -> S-adenosyl-L-homocysteine + ? (poor substrate); Arabidopsis thaliana [Seo 2001a]
- S-adenosyl-L-methionine + benzoate -> S-adenosyl-L-homocysteine + methyl benzoate (22% activity compared to jasmonate); Populus trichocarpa [Zhao 2013]
- S-adenosyl-L-methionine + jasmonate -> S-adenosyl-L-homocysteine + methyl jasmonate; Arabidopsis thaliana, Brassica rapa subsp. oleifera, Artemisia tridentata [Seo 2001a, Seo 2001b, Jung 2003, Afitlhile 2004, Jung 2007]

Cofactors:
- S-adenosyl-L-methionine; Brassica rapa subsp. oleifera, Arabidopsis thaliana, Picea abies [Xue 2007, Jung 2007, Chaiprasongsuk 2018]

Metals and ions:
- K+, Na+, Mg2+, and NH4+ have minimal effect on the isozyme activities; Picea abies [Chaiprasongsuk 2018]
- K+ (significantly stimulates enzyme activity (to about 250%)); Populus trichocarpa [Zhao 2013]
- KCl (highest activity in presence of 100 mM KCl); Arabidopsis thaliana [Seo 2001a]
- KCl (optimal activity in presence of 100-150 mM KCl); Brassica rapa subsp. oleifera [Seo 2001b]
- Na+ (has a mild stimulation on enzyme activity (to about 160%)); Populus trichocarpa [Zhao 2013]
- NH4+ (has a mild stimulation on enzyme activity (to about 165%)); Populus trichocarpa [Zhao 2013]

Inhibitors (-):
- Ca2+ (5 mM Ca2+ shows a mild inhibition effect on enzyme activity (about 80% residual activity)); Populus trichocarpa [Zhao 2013]
- Ca2+ (5 mM, 80% loss of activity); Arabidopsis thaliana [Seo 2001a]
- Ca2+ (inhibition of all isozymes); Picea abies [Chaiprasongsuk 2018]
- Cu2+ (5 mM, 80% loss of activity); Arabidopsis thaliana [Seo 2001a]
- Cu2+ (complete inhibition at 5 mM); Populus trichocarpa [Zhao 2013]
- Fe2+ (5 mM, 80% loss of activity); Arabidopsis thaliana [Seo 2001a]
- Fe2+ (complete inhibition at 5 mM); Populus trichocarpa [Zhao 2013]
- Fe2+ (inhibition of all isozymes); Picea abies [Chaiprasongsuk 2018]
- Fe3+ (complete inhibition at 5 mM); Populus trichocarpa [Zhao 2013]
- Mg2+ (5 mM, 80% loss of activity); Arabidopsis thaliana [Seo 2001a]
- Mg2+ (shows a mild inhibition effect on enzyme activity (about 85% residual activity)); Populus trichocarpa [Zhao 2013]
- Mn2+ (5 mM Mn2+ decreases the enzyme activity by 40%); Populus trichocarpa [Zhao 2013]
- Mn2+ (5 mM, 80% loss of activity); Arabidopsis thaliana [Seo 2001a]
- Mn2+ (inhibition of all isozymes); Picea abies [Chaiprasongsuk 2018]
- Na+ (5 mM, 50-60% inhibition); Arabidopsis thaliana [Seo 2001a]
- NH4+ (5 mM, 50-60% inhibition); Arabidopsis thaliana [Seo 2001a]
- Zn2+ (5 mM, 80% loss of activity); Arabidopsis thaliana [Seo 2001a]
- Zn2+ (complete inhibition at 5 mM); Populus trichocarpa [Zhao 2013]
- Zn2+ (strong inhibition of all isozymes); Picea abies [Chaiprasongsuk 2018]

KM:
- 0.0063 mM for jasmonate (pH 7.0, 18°C, isozyme PtJAMT2); Picea abies [Chaiprasongsuk 2018]
- 0.0063 mM for S-adenosyl-L-methionine (pH 7.5, 20°C); Arabidopsis thaliana [Seo 2001a]
- 0.0064 mM for S-adenosyl-L-methionine; Brassica rapa subsp. oleifera [Seo 2001b]
- 0.0146 mM for jasmonate (pH 7.0, 18°C, isozyme PtJAMT3); Picea abies [Chaiprasongsuk 2018]
- 0.0223 mM for jasmonate (at pH 5.5 and 30°C); Fragaria x ananassa, Fragaria vesca [Preuss 2014]
- 0.0317 mM for jasmonate (pH 6.5, 27°C, isozyme PtJAMT1); Picea abies [Chaiprasongsuk 2018]
- 0.0385 mM for jasmonate (pH 7.5, 20°C); Arabidopsis thaliana [Seo 2001a]
- 0.0631 mM for benzoate (mutant enzyme N361S, at pH 6.5 and 30°C); Populus trichocarpa [Zhao 2013]
- 0.175 mM for jasmonate (wild type enzyme, at pH 6.5 and 30°C); Populus trichocarpa [Zhao 2013]
- 0.31 mM for jasmonate (mutant enzyme N361S, at pH 6.5 and 30°C); Populus trichocarpa [Zhao 2013]
- 0.341 mM for benzoate (wild type enzyme, at pH 6.5 and 30°C); Populus trichocarpa [Zhao 2013]
- 0.38 mM for jasmonate; Brassica rapa subsp. oleifera [Seo 2001b]

kcat:
- 0.003 s-1 for benzoate (wild type enzyme, at pH 6.5 and 30°C); Populus trichocarpa [Zhao 2013]
- 0.013 s-1 for jasmonate (wild type enzyme, at pH 6.5 and 30°C); Populus trichocarpa [Zhao 2013]
- 0.015 s-1 for jasmonate (mutant enzyme N361S, at pH 6.5 and 30°C); Populus trichocarpa [Zhao 2013]
- 0.028 s-1 for benzoate (mutant enzyme N361S, at pH 6.5 and 30°C); Populus trichocarpa [Zhao 2013]
- 25 s-1 for jasmonate (pH 7.5, 20°C); Arabidopsis thaliana [Seo 2001a]
- 70 s-1 for S-adenosyl-L-methionine (pH 7.5, 20°C); Arabidopsis thaliana [Seo 2001a]

Specific activity:
- 0.11 µmol/min/mg (with benzoate as substrate, at pH 5.5 and 30°C); Fragaria x ananassa, Fragaria vesca [Preuss 2014]
- 0.18 µmol/min/mg (with salicylate as substrate, at pH 5.5 and 30°C); Fragaria x ananassa, Fragaria vesca [Preuss 2014]
- 7 µmol/min/mg (with jasmonate as substrate, at pH 5.5 and 30°C); Fragaria x ananassa, Fragaria vesca [Preuss 2014]

Function:
- structural modeling of isozymes PaJAMT1 and PaJAMT3, docking structures with Indole-3-acetic acid (IAA) suggest that the active-site residues (e.g. V339 and F343 from PaJAMT1 and M347 and F351 from PaJAMT3) interfere with IAA binding for the methyl transfer, and this is consistent with the relatively low activities of these two enzymes toward IAA.When jasmonate (JA) is docked into the active sites of PaJAMT1 and PaJAMT3, the steric clashes with the active site residues are not observed, and this observation structurally validates that they are jasmonate methyltransferases, JAMTs; Picea abies [Chaiprasongsuk 2018]
- evolution (the enzyme belongs to the protein family of SABATH methyltransferases, ten genes encode isozymes PaSABATH1-10. Five of the PaSABATH isozymes (PaSABATH3, PaSABATH6, PaSABATH7, PaSABATH8, and PaSABATH9) do not show activity with any of the four substrates, i.e. indole-3-acetic acid, jasmonic acid, giberellic acid A3, and salicylic acid, the other five of the PaSABATHs each show activity with one or more of the four substrates. PaSABATH1 has the highest level of specific activity with indole-3-acetic acid and is renamed as PaIAMT (EC 2.1.1.278). PaSABATH2 has the highest level of specific activity with salicylic acid and is designated as PaSAMT (EC 2.1.1.274). For comparison, PaSAMT is also assayed with two compounds of similar structure benzoic acid and anthranilic acid (cf. EC 2.1.1.273). While PaSAMT has no activity with anthranilic acid, its activity with benzoic acid is approximately 8% of that with salicylic acid. PaSABATH4, PaSABATH5 and PaSABATH10 show the highest level of specific activity with jasmonic acid and are renamed PaJAMT1, PaJAMT2, and PaJAMT3, respectively (EC 2.1.1.141). Their products are confirmed to be methyljasmonate); Picea abies [Chaiprasongsuk 2018]
- metabolism (overexpression of enzyme in the Glycine max seeds results in decreased amounts of tryptophan, palmitic acid, linolenic acid, and stachyose, but increased levels of gadoleic acid and genistein. In particular, seeds contain 120.0-130.5% more genistein and 60.5-82.1% less stachyose than the wild type); Arabidopsis thaliana [Nam 2016]
- physiological function (ectopic expression of JMT in tomato does not increase the methyl jasmonate content, while the expression levels of endogenous methyl jasmonate biosynthesis genes are influenced, especially in the wound treatment); Cymbidium faberi [Xu 2019]
- physiological function (the enzyme plays a role in plant defense against biotic stresses); Populus trichocarpa [Zhao 2013]
- physiological function (the enzyme plays a role in regulating plant development as well as herbivore-induced defense responses in rice); Oryza sativa [Qi 2015]

Expression:
- down-regulated (expression is significantly down-regulated in root and leaf tissues treated with methyl jasmonate and salicylic acid); Perilla frutescens [Bai 2019]
- down-regulated (the enzyme's transcript levels decrease steadily during strawberry fruit ripening); Fragaria x ananassa, Fragaria vesca [Preuss 2014]
- down-regulated (treatment with salicylic acid slightly decreases enzyme expression 24 h after treatment); Oryza sativa [Qi 2015]
- up-regulated (enzyme expression is up-regulated in response to infestation with the brown planthopper Nilaparvata lugens); Oryza sativa [Qi 2015]
- up-regulated (hexanoic acid induces the expression of the enzyme); Solanum lycopersicum [Scalschi 2013]
- up-regulated (the enzyme expression is induced by methyl jasmonate and salicylic acid as well as alamethicin); Populus trichocarpa [Zhao 2013]

Localisation:
- cytoplasm; Arabidopsis thaliana, Perilla frutescens [Seo 2001a, Bai 2019]
- cytosol; Oryza sativa [Qi 2015]

Source tissue:
- expression is gradually down-regulated with the development of seeds; Perilla frutescens [Bai 2019]
- mixed tissues including needles, stems, and young male cones and female cones are collected from a mature Norway spruce (Picea abies) tree grown on the campus of the University of Tennessee, Knoxville, TN with a GPS coordinates of 35.948 and -83.942; Picea abies [Chaiprasongsuk 2018]
- cone; Picea abies [Chaiprasongsuk 2018]
- flower (expression level 5 days after flowering is the highest); Perilla frutescens [Bai 2019]
- flower (highly expressed in blooming flower); Cymbidium faberi [Xu 2019]
- fruit; Fragaria x ananassa, Fragaria vesca [Preuss 2014]
- leaf; Artemisia tridentata, Capsicum annuum, Populus trichocarpa [Afitlhile 2004, Barkman 2006, Zhao 2013]
- leaf (medium expression level); Perilla frutescens [Bai 2019]
- leaf (poorly expressed); Cymbidium faberi [Xu 2019]
- needle; Picea abies [Chaiprasongsuk 2018]
- root (low expression level); Perilla frutescens [Bai 2019]
- root (poorly expressed); Cymbidium faberi [Xu 2019]
- seedling; Populus trichocarpa [Zhao 2013]
- stem (low expression level); Perilla frutescens [Bai 2019]

Variants:
- construction of enzyme overexpressing Glycine max plants showing significant differences in leaf and root growth patterns compared to the wild-type plants, the leaves of the transgenic plants are slightly elongated in length but dramatically narrowed in width compared to wild-type plants. In addition, elongation of primary root is inhibited in the overexpressed transgenic soybean plantlets, whereas the development of lateral root is stimulated relative to the nontransformed plants. The leaves of the transgenic plants show 2-2.5-fold higher levels of methyljasmonate than the control plants, phenotype, overview; Brassica rapa subsp. oleifera [Xue 2007]
- overexpressing Arabidopsis thaliana jasmonic acid JMT results in stimulation of root growth and ginsenoside heterogeneity in Panax ginseng, phenotypes, overview; Arabidopsis thaliana [Kim 2012]
- overexpression of gene JMT in Solanum tuberosum increases tuber yield and size of the transgenic plants, phenotypes, overview; Arabidopsis thaliana [Sohn 2011]
- transcript profile of transgenic Arabidopsis thaliana plants constitutively producing methyl jasmonate by microarray analysis, the recombinant overexpression influences several parameters of the plant metabolism, leading to e.g. upregulation of the defense and oxidative stress response, or senescence, and downregulation of photosynthesis involved enzymes and cold/drought stress involved enzymes, overview; Arabidopsis thaliana [Jung 2007]
- agriculture (expression of the enzyme in transgenic Chinese cabbage plants provides high levels of field resistance against Erwinia carotovora); Arabidopsis thaliana [Cho 2012]
- L245DEL (the deletion mutant is inactive); Fragaria x ananassa, Fragaria vesca [Preuss 2014]
- N361S (the mutation leads to higher specific activity with benzoate than with jasmonate); Populus trichocarpa [Zhao 2013]
- S153Y (the mutation leads to strongly reduced activity with benzoate or jasmonate); Populus trichocarpa [Zhao 2013]
- S153Y/N361S (the mutation leads to strongly reduced activity with benzoate or jasmonate); Populus trichocarpa [Zhao 2013]

Molecular weight:
- 44000 Da (as fusion protein with GST); Brassica rapa subsp. oleifera [Seo 2001b]

pH optimum:
- 6.5; Populus trichocarpa [Zhao 2013]
- 6.5 (isozyme PtJAMT1); Picea abies [Chaiprasongsuk 2018]
- 7 (isozymes PtJAMT2 and PtJAMT3); Picea abies [Chaiprasongsuk 2018]
- 7-8; Arabidopsis thaliana [Seo 2001a]
- 7.5; Brassica rapa subsp. oleifera [Seo 2001b]

pH range:
- inactivation of isozyme PtJAMT1 above pH 8.0, of isozyme PtJAMT2 above pH 8.5, and of isozyme PtJAMT3 above pH 9.0; Picea abies [Chaiprasongsuk 2018]

Temperature optimum:
- 18 °C (isozymes PtJAMT2 and PtJAMT3); Picea abies [Chaiprasongsuk 2018]
- 20 °C; Arabidopsis thaliana, Brassica rapa subsp. oleifera [Seo 2001a, Seo 2001b]
- 27 °C (isozyme PtJAMT1); Picea abies [Chaiprasongsuk 2018]

Temperature range:
- inactivation of isozyme PtJAMT1 above 40°C, of isozyme PtJAMT2 above 60°C, and of isozyme PtJAMT3 above 50°C; Picea abies [Chaiprasongsuk 2018]
- 4-37 °C (activity range of isozyme PtJAMT1, profile overview); Picea abies [Chaiprasongsuk 2018]
- 4-50 °C (activity range of isozymes PtJAMT2 and PtJAMT3, profiles overview); Picea abies [Chaiprasongsuk 2018]

pH stability:
- 6-8.5 (at pH 6.0, pH 7.0, pH 8.0 and pH 8.5, the enzyme displays about 80%, 50%, 20% and 5% of its maximal activity, respectively); Populus trichocarpa [Zhao 2013]

Thermal stability:
- 4-60 °C (the enzyme is 100% stable for 30 min at 4°C. It loses about 10%, 20% and 40% of its maximal activity when incubated at 37°C, 42°C and 50°C, respectively for 30 min. When incubated at 60°C for 30 min, the enzyme loses all of its activity); Populus trichocarpa [Zhao 2013]
- 60 °C (activity of all three enzymes is lost when incubated at 60°C for 30 min); Picea abies [Chaiprasongsuk 2018]

Cloning:
- expressed in Brassica campestris subsp. Pekinensis; Arabidopsis thaliana [Cho 2012]
- expressed in Escherichia coli; Arabidopsis thaliana [Seo 2001a]
- expressed in Escherichia coli BL21 (DE3) pLysS cells and Saccharomyces cerevisiae strain INV Sc1; Fragaria x ananassa, Fragaria vesca [Preuss 2014]
- expressed in Glycine max seeds; Arabidopsis thaliana [Nam 2016]
- expressed in Nicotiana tabacum leaves; Oryza sativa [Qi 2015]
- expression in Escherichia coli; Brassica rapa subsp. oleifera [Seo 2001b]
- gene JMT, overexpression in Panax ginseng roots via Agrobacterium tumefaciens strain C58C1 transfection; Arabidopsis thaliana [Kim 2012]
- gene JMT, overexpression under control of CaMV 35S promoter in Solanum tuberosum cv. Jopung tubers via Agrobacterium tumefaciens transfection; Arabidopsis thaliana [Sohn 2011]
- genes PaSABATH4, PaSABATH5, and PaSABATH10, DNA and amino acid sequence determination and analysis, sequence comparisons, genetic organization and localization of SABATH genes in the genome of Picea abies, overview. Sequence similarities among PaSABATHs range from 49% to 91%. Most PaSABATH genes have three introns with the exception of PaSABATH4, PaSABATH5, and PaSABATH10, each of which contains two introns. Phylogenetic analysis and tree; Picea abies [Chaiprasongsuk 2018]
- NTR1 gene, functional overexpression in transgenic Glycine max plants under control of the CaMV 35S promoter using the Agrobacterium tumefaciens, strain LBA4404, transfection method; Brassica rapa subsp. oleifera [Xue 2007]
- transgenic Arabidopsis overexpressing the JMT gene exhibit significantly high degree of resistance against the infection with virulent pathogen Pseudomonas syringae pv tomato; Arabidopsis thaliana [Jung 2003]

Purification:
- nickel affinity chromatography; Fragaria x ananassa, Fragaria vesca [Preuss 2014]

Application:
- agriculture (genetic introduction of methyljasmonate-producing gene can be used to achieve fortified resistance of plants against various pathogens); Arabidopsis thaliana [Jung 2003]

Names used:
- AtJMT; Arabidopsis thaliana [Kim 2012]
- CaJMT; Capsicum annuum [Song 2005]
- carboxyl methyltransferase; Arabidopsis thaliana [Kim 2012]
- JA carboxyl methyltransferase; Oryza sativa [Qi 2015]
- JA methyltransferase; Artemisia tridentata [Afitlhile 2004]
- JAMT; Artemisia tridentata [Afitlhile 2004]
- jasmonic acid carboxyl methyltransferase; Arabidopsis thaliana, Capsicum annuum, Brassica rapa subsp. oleifera, Fragaria x ananassa, Fragaria vesca, Solanum lycopersicum [Jung 2003, Barkman 2006, Xue 2007, Jung 2007, Sohn 2011, Nam 2016, Cho 2012, Preuss 2014, Scalschi 2013]
- jasmonic acid methyltransferase; Populus trichocarpa [Zhao 2013]
- JMT; Arabidopsis thaliana, Brassica rapa subsp. oleifera, Fragaria x ananassa, Fragaria vesca, Solanum lycopersicum, Cymbidium faberi [Jung 2003, Xue 2007, Jung 2007, Nam 2016, Cho 2012, Preuss 2014, Scalschi 2013, Xu 2019]
- JMT protein; Arabidopsis thaliana [Sohn 2011]
- JMT1; Oryza sativa, Populus trichocarpa [Qi 2015, Zhao 2013]
- PaJAMT1; Picea abies [Chaiprasongsuk 2018]
- PaJAMT2; Picea abies [Chaiprasongsuk 2018]
- PaJAMT3; Picea abies [Chaiprasongsuk 2018]
- PaSABATH10; Picea abies [Chaiprasongsuk 2018]
- PaSABATH4; Picea abies [Chaiprasongsuk 2018]
- PaSABATH5; Picea abies [Chaiprasongsuk 2018]
- S-adenosyl-L-methionine:jasmonic acid carboxyl methyltransferase; Fragaria x ananassa, Fragaria vesca, Populus trichocarpa [Preuss 2014, Zhao 2013]
- SABATH3 (formerly); Populus trichocarpa [Zhao 2013]

References:
[Seo 2001a] Seo, H.S.; Song, J.T.; Cheong, J.J.; Lee, Y.H.; Lee, Y.W.; Hwang, I.; Lee, J.S.; Choi, Y.D. Jasmonic acid carboxyl methyltransferase: A key enzyme for jasmonate-regulated plant responses (2001), Proc. Natl. Acad. Sci. USA, 98, 4788-4793.
[Seo 2001b] Seo, H.S.; Song, J.T.; Koo, Y.J.; Jung, C.; Yeu, S.Y.; Kim, M.; Song, S.I.; Lee, J.S.; Hwang, I.; Cheong, J.J.; Choi, Y.D. Floral nectary-specific gene NTR1 encodes a jasmonic acid carboxyl methyltransferase (2001), Agric. Chem. Biotechnol., 44, 119-124.
[Jung 2003] Jung, C.; Lyou, S.H.; Koo, Y.J.; Song, J.T.; Choi, Y.D.; Cheong, J.J. Constitutive expression of defense genes in transgenic Arabidopsis overproducing methyl jasmonate (2003), Agric. Chem. Biotechnol., 46, 52-57.
[Afitlhile 2004] Afitlhile, M.M.; Fukushige, H.; Hildebrand, D. Labeling of major plant lipids and jasmonic acid using [1-14C] lauric acid (2004), Phytochemistry, 65, 2679-2684.
[Song 2005] Song, M.S.; Kim, D.G.; Lee, S.H. Isolation and characterization of a jasmonic acid carboxyl methyltransferase gene from hot pepper (Capsicum annuum L.) (2005), J. Plant Biol., 48, 292-297.
[Barkman 2006] Barkman, T.J. A role of evolutionary predictions in gene isolation and characterization studies (2006), J. Plant Biol., 49, 331-335.
[Xue 2007] Xue, R.; Zhang, B. Increased endogenous methyl jasmonate altered leaf and root development in transgenic soybean plants (2007), J. Genet. Genomics, 34, 339-346.
[Jung 2007] Jung, C.; Yeu, S.Y.; Koo, Y.J.; Kim, M.; Choi, Y.D.; Cheong, J. Transcript profile of transgenic Arabidopsis constitutively producing methyl jasmonate (2007), J. Plant Biol., 50, 12-17.
[Sohn 2011] Sohn, H.; Lee, H.; Seo, J.; Jung, C.; Jeon, J.; Kim, J.; Lee, Y.; Lee, J.; Cheong, J.; Choi, Y. Overexpression of jasmonic acid carboxyl methyltransferase increases tuber yield and size in transgenic potato (2011), Plant Biotechnol. Rep., 5, 27-34.
[Kim 2012] Kim, Y.; Han, J.; Lim, S.; Kim, H.; Lee, M.; Choi, Y. Overexpressing Arabidopsis jasmonic acid carboxyl methyltransferase (AtJMT) results in stimulation of root growth and ginsenoside heterogeneity in Panax ginseng (2012), Plant OMICS, 5, 28-32.
[Nam 2016] Nam, K.; Kim, D.; Pack, I.; Park, J.; Seo, J.; Choi, Y.; Cheong, J.; Kim, C.; Kim, C. Comparative analysis of chemical compositions between non-transgenic soybean seeds and those from plants over-expressing AtJMT, the gene for jasmonic acid carboxyl methyltransferase (2016), Food Chem., 196, 236-241.
[Qi 2015] Qi, J.; Li, J.; Han, X.; Li, R.; Wu, J.; Yu, H.; Hu, L.; Xiao, Y.; Lu, J.; Lou, Y. Jasmonic acid carboxyl methyltransferase regulates development and herbivory-induced defense response in rice (2015), J. Integr. Plant Biol., 58, 564-576.
[Cho 2012] Cho, W.; Min, B. Bacterial pathogen protection in transgenic chinese cabbage by expression of jasmonic acid carboxyl methyltransferase gene (2012), J. Plant Biotechnol., 39, 99-105.
[Preuss 2014] Preuss, A.; Augustin, C.; Figueroa, C.R.; Hoffmann, T.; Valpuesta, V.; Sevilla, J.F.; Schwab, W. Expression of a functional jasmonic acid carboxyl methyltransferase is negatively correlated with strawberry fruit development (2014), J. Plant Physiol., 171, 1315-1324.
[Scalschi 2013] Scalschi, L.; Vicedo, B.; Camanes, G.; Fernandez-Crespo, E.; Lapena, L.; Gonzalez-Bosch, C.; Garcia-Agustin, P. Hexanoic acid is a resistance inducer that protects tomato plants against Pseudomonas syringae by priming the jasmonic acid and salicylic acid pathways (2013), Mol. Plant Pathol., 14, 342-355.
[Zhao 2013] Zhao, N.; Yao, J.; Chaiprasongsuk, M.; Li, G.; Guan, J.; Tschaplinski, T.J.; Guo, H.; Chen, F. Molecular and biochemical characterization of the jasmonic acid methyltransferase gene from black cottonwood (Populus trichocarpa) (2013), Phytochemistry, 94, 74-81.
[Xu 2019] Xu, Q.; Wang, S.; Hong, H.; Zhou, Y. Transcriptomic profiling of the flower scent biosynthesis pathway of Cymbidium faberi Rolfe and functional characterization of its jasmonic acid carboxyl methyltransferase gene (2019), BMC Genomics, 20, 125 .
[Chaiprasongsuk 2018] Chaiprasongsuk, M.; Zhang, C.; Qian, P.; Chen, X.; Li, G.; Trigiano, R.N.; Guo, H.; Chen, F. Biochemical characterization in Norway spruce (Picea abies) of SABATH methyltransferases that methylate phytohormones (2018), Phytochemistry, 149, 146-154 .
[Bai 2019] Bai, H.; Lu, G.; Lu, J.; Guan, L.; Tang, X.; Zhang, T. Cloning and expression analysis of jasmonic acid carboxyl methyltransferase gene from Perilla frutescens (2019), Sci. Agric. Sin., 52, 1657-1666 .